# STRN4
Type: protein
Organism: Homo sapiens
Identifier: Q9NRL3
Protein name: Striatin-4

Curated causal relations that act on it:
1. CTTNBP2NL (CTTNBP2 N-terminal-like protein) up-regulates the activity of STRN4 by binding.
  Evidence (PMID 23015759; Homo sapiens, neuron): Although CTTNBP2 and CTTNBP2NL are different in terms of tissue and subcellular distribution, our data indicate that, similar to CTTNBP2NL, CTTNBP2 associates with members of the striatin family, namely striatin and zinedin. Moreover, CTTNBP2 is critical for the distribution of striatin and zinedin in dendritic spines. The role of CTTNBP2 in the regulation of the synaptic distribution of striatin and zinedin suggests that CTTNBP2 regulates synaptic signaling through PP2A.